MNXR197466: reaction in the MetaNetX namespace

Reaction: 4-hydroxy-2-oxopentanoic acid = (S)-4-hydroxy-2-oxopentanoate + H(+)
Mass and charge balanced.
Compounds:
- 4-hydroxy-2-oxopentanoic acid (MNXM1364819; chebi:17655), C5H8O4, charge 0, SMILES CC(O)CC(=O)C(=O)O
- (S)-4-hydroxy-2-oxopentanoate (MNXM1364820; chebi:73143), C5H7O4, charge -1, SMILES C[C@H](O)CC(=O)C(=O)[O-]
- H(+) (MNXM1; mnx:PROTON), H, charge 1, SMILES [H+]

The same reaction in each source database:
- ModelSEED rxn44652: 4-Hydroxy-2-oxovalerate = (2Z)-2,4-dihydroxypent-2-enoate
